1-Dephospho-KDO2-lipid A
KEGG compound C21994
Also called: 1-Dephosphorylated KDO2-lipid A

## Properties
Formula: C128H237N2O36P
Exact mass: 2409.6514
Mol weight: 2411.21

## Reactions
H. pylori KDO2-lipid A + H2O <=> 1-Dephospho-KDO2-lipid A + Orthophosphate (R12201, EC 3.1.3.-)
Phosphatidylethanolamine + 1-Dephospho-KDO2-lipid A <=> Diacylglycerol + 1-PEtN-KDO2-lipid A (R12202, EC 2.7.8.43)

## Pathways
Lipopolysaccharide biosynthesis (map00540)
Metabolic pathways (map01100)

## Modules
KDO2-lipid A modification pathway (M00867)

## Classification
Lipids > SL  Saccharolipids > SL02 Acylaminosugar glycans

## Cross-references
PubChem: 384585055
